Pathway: glycolysis
Organism: Clostridium novyi (strain NT)

Class: Carbohydrate degradation

Sub-pathway: D-glyceraldehyde 3-phosphate and glycerone phosphate from D-glucose
Step 2 of 4: Glucose-6-phosphate isomerase, gene pgi (NT01CX_0441), UniProt A0Q2R0, EC 5.3.1.9
  alpha-D-glucose 6-phosphate = beta-D-fructose 6-phosphate [RHEA:11816]
  Location: Cytoplasm
  Function: Catalyzes the reversible isomerization of glucose-6-phosphate to fructose-6-phosphate.
  Evidence for the pathway: by sequence model
Step 3 of 4: ATP-dependent 6-phosphofructokinase, gene pfkA (NT01CX_1297), UniProt A0PYC8, EC 2.7.1.11
  beta-D-fructose 6-phosphate + ATP = beta-D-fructose 1,6-bisphosphate + ADP + H(+) [RHEA:16109]
  Cofactors: Mg(2+)
  Regulation: Allosterically activated by ADP and other diphosphonucleosides, and allosterically inhibited by phosphoenolpyruvate.
  Location: Cytoplasm
  Evidence for the pathway: by sequence model

Sub-pathway: D-glyceraldehyde 3-phosphate from glycerone phosphate
Step 1 of 1: Triosephosphate isomerase, gene tpiA (NT01CX_1412), UniProt A0PYP2, EC 5.3.1.1
  D-glyceraldehyde 3-phosphate = dihydroxyacetone phosphate [RHEA:18585]
  Location: Cytoplasm
  Function: Involved in the gluconeogenesis. Catalyzes stereospecifically the conversion of dihydroxyacetone phosphate (DHAP) to D-glyceraldehyde-3-phosphate (G3P).
  Evidence for the pathway: by sequence model

Sub-pathway: pyruvate from D-glyceraldehyde 3-phosphate
Step 2 of 5: Phosphoglycerate kinase, gene pgk (NT01CX_1411), UniProt A0PYP1, EC 2.7.2.3
  (2R)-3-phosphoglycerate + ATP = (2R)-3-phospho-glyceroyl phosphate + ADP [RHEA:14801]
  Location: Cytoplasm
  Evidence for the pathway: by sequence model
Step 3 of 5: 2,3-bisphosphoglycerate-independent phosphoglycerate mutase, gene gpmI (NT01CX_1413), UniProt A0PYP3, EC 5.4.2.12
  (2R)-2-phosphoglycerate = (2R)-3-phosphoglycerate [RHEA:15901]
  Cofactors: Mn(2+)
  Evidence for the pathway: by sequence model
Step 4 of 5: Enolase, gene eno (NT01CX_1414), UniProt A0PYP4, EC 4.2.1.11
  (2R)-2-phosphoglycerate = phosphoenolpyruvate + H2O [RHEA:10164]
  Cofactors: Mg(2+)
  Location: Cytoplasm. Secreted. Cell surface
  Function: Catalyzes the reversible conversion of 2-phosphoglycerate (2-PG) into phosphoenolpyruvate (PEP). It is essential for the degradation of carbohydrates via glycolysis.
  Evidence for the pathway: by sequence model
